# Melanotan II
Type: chemical
Organism: Homo sapiens
Identifier: CID:92432

Targets:
Melanotan II (chemical) up-regulates the activity of MC3R by binding. PMID 17702843
Melanotan II (chemical) up-regulates the activity of MC4R by binding. PMID 17702843